5-nitro-2-(3-phenylpropylamino)benzoic acid
Sus scrofa, Comparative Toxicogenomics Database, MeSH C058176

Effects on cell and tissue processes:
- 5-nitro-2-(3-phenylpropylamino)benzoic acid inhibits the reaction [PRL protein results in increased transepithelial transport], in Endometrium, Epithelial Cells, Cells, Cultured (PMID 18492821)
- 5-nitro-2-(3-phenylpropylamino)benzoic acid inhibits the reaction [[PRL protein results in increased transepithelial transport] which results in increased transport of Anions], in Endometrium, Epithelial Cells, Cells, Cultured (PMID 18492821)
- 5-nitro-2-(3-phenylpropylamino)benzoic acid results in decreased transepithelial transport, in Endometrium, Epithelial Cells, Cells, Cultured (PMID 18492821)
- [5-nitro-2-(3-phenylpropylamino)benzoic acid results in decreased transepithelial transport] which results in decreased transport of Anions, in Endometrium, Epithelial Cells, Cells, Cultured (PMID 18492821)
